GAB1 (SGD:S000004451)
Organism: Saccharomyces cerevisiae S288C
Type: Gene Ontology causal activity model

Annotated activities:
- GAB1 acts in attachment of GPI anchor to protein [mutant phenotype: PMID 15075373]
- GAB1 has no recorded molecular function [no data found: GO_REF:0000015]
Other statements:
- GAB1 (located in endoplasmic reticulum) [high throughput direct assay: PMID 26928762]
- GAB1 (part of GPI-anchor transamidase complex) [mutant phenotype: PMID 15075373]